Pathway figure: Biosynthesis of Wyosine Derivatives in tRNA: An Ancient and Highly Diverse Pathway in Archaea
Paper: Biosynthesis of Wyosine Derivatives in tRNA: An Ancient and Highly Diverse Pathway in Archaea. Valérie de Crécy-Lagard, et al. Mol Biol Evol. 2010 Sep;27(9):2062-2077. PMC4481705, F4
Possible Homo sapiens genes, matched automatically to the figure's text: TYW1, TYW3

Caption: Predicted biosynthetic pathways of archaeal wyosine derivatives. Acronym names for wyosine derivatives (boxed) and for enzymes (not boxed) are defined in and also in text. Wyosine derivatives that are unique to the archaeal domain are in gray background. Symbols (colored circles, squares, and triangles) are defined in . Green squares with a FMN inside correspond to the flavodoxin domain that is needed to allow Tyw1 to catalyze the formation of imG-14. In Archaea, this domain apparently must act in trans and is yet to be identified. Symbol ‘?’ means that the enzyme has not been characterized. A black arrows means that the enzyme certainly catalyzes the reaction (when dashed the quantities of the product detected were small). A dashed red arrow corresponds to a predicted but not experimentally validated reaction.
